# Rex regulon

Organism: Arthrobacter aurescens TC1
Source: RegPrecise 3
Regulator type: Transcription factor
Regulation mode: repressor
Size: 5 genes in 3 operons
Method: comparative genomics reconstruction; positions are relative to the first gene's start codon

Regulated operons:
- whiB. Site: TCGTGAATGTTTTCACAA at -58 (score 5.9). Genes: whiB (AAur_2682): WhiB-family transcriptional regulator involved in differentiation and sporulation.
- ndh. Site: TAGTGAAGATTTTCACAA at -37 (score 5.5). Genes: ndh (AAur_1268): NADH dehydrogenase (EC 1.6.99.3).
- pdhA-pdhB-pdhC. Site: TTGTGAGTAGGGTCACAA at -184 (score 4.7). Genes: pdhA (AAur_1521): pyruvate dehydrogenase E1 component, alpha subunit; pdhB (AAur_1522): Pyruvate dehydrogenase E1 component, beta subunit; pdhC (AAur_1523): Pyruvate dehydrogenase E2 (dihydrolipoamide acetyltransferase).

Biological process: Energy metabolism
Effector: NADH
Regulator family: Rex
Regulator locus tag: AAur_3294
Regulog: Rex - Actinomycetales
